MNXR134568: reaction in the MetaNetX namespace

Reaction: 2-oxoglutaramate + NADH + H(+) + 1-amino-1-deoxy-scyllo-inositol = myo-inositol + L-glutamine + NAD(+)
Mass and charge balanced.
Compounds:
- 2-oxoglutaramate (MNXM1091725; chebi:16769), C5H6NO4, charge -1, SMILES NC(=O)CCC(=O)C(=O)[O-]
- NADH (MNXM10; chebi:57945), C21H27N7O14P2, charge -2, SMILES NC(=O)C1=CN([C@@H]2O[C@H](COP(=O)([O-])OP(=O)([O-])OC[C@H]3O[C@@H](N4C=NC5=C4N=CN=C5N)[C@H](O)[C@@H]3O)[C@@H](O)[C@H]2O)C=CC1
- H(+) (MNXM1; mnx:PROTON), H, charge 1, SMILES [H+]
- 1-amino-1-deoxy-scyllo-inositol (MNXM2170; chebi:57671), C6H14NO5, charge 1, SMILES [NH3+][C@@H]1[C@@H](O)[C@H](O)[C@@H](O)[C@H](O)[C@H]1O
- myo-inositol (MNXM1105941; chebi:17268), C6H12O6, charge 0, SMILES O[C@H]1[C@H](O)[C@@H](O)[C@H](O)[C@@H](O)[C@H]1O
- L-glutamine (MNXM37; chebi:58359), C5H10N2O3, charge 0, SMILES NC(=O)CC[C@H]([NH3+])C(=O)[O-]
- NAD(+) (MNXM8; chebi:57540), C21H26N7O14P2, charge -1, SMILES NC(=O)C1=CC=C[N+]([C@@H]2O[C@H](COP(=O)([O-])OP(=O)([O-])OC[C@H]3O[C@@H](N4C=NC5=C4N=CN=C5N)[C@H](O)[C@@H]3O)[C@@H](O)[C@H]2O)=C1

The same reaction in each source database:
- ModelSEED rxn03802: NAD + L-Glutamine + L-Inositol = NADH + H+ + 2-Oxoglutaramate + scyllo-Inosamine
